# Protein HokD (hokD, b1562, UniProt P0ACG6)

Organism: Escherichia coli K-12 MG1655
General function: plasma membrane
Specific function: When overexpressed kills the cells from the inside by interfering with a vital function in the cell membrane.Overexpression of relF results in collapse of the transmembrane potential and concomitant arrest of oxygen consumption.

## Gene Ontology
Function: integral component of membrane; plasma membrane